ModelSEED biochemistry: EC 2.A.53

2 reactions.

sulfate transport in via proton symport (rxn05651): Sulfate [outside] + H+ [outside] <=> Sulfate [inside] + H+ [inside]. EC 2.A.53.-.-; MetaCyc TRANS-RXN0-586; BiGG SO4t2, U127; Rhea 28574, 28575, 28576, 28577; also called Transport of sulfate; sulfate:proton symport
Transport of sulfate, mitochondrial (rxn13116): Sulfate [inside] + H+ [inside] <=> Sulfate [outside] + H+ [outside]. EC 2.A.53.-.-; MetaCyc TRANS-RXN0-586; BiGG SO4t2, U127; Rhea 28574, 28575, 28576, 28577; also called Transport of sulfate; sulfate transport in via proton symport; sulfate:proton symport; obsolete duplicate of rxn05651